1-Methyl-3-isobutylxanthine (part 6 of 34)
Homo sapiens, Comparative Toxicogenomics Database, MeSH D015056

- [INS protein co-treated with Dexamethasone co-treated with 1-Methyl-3-isobutylxanthine co-treated with Indomethacin co-treated with bisphenol F] results in increased expression of CDC42EP4 mRNA (PMID 28628672)
- [INS protein co-treated with Dexamethasone co-treated with 1-Methyl-3-isobutylxanthine co-treated with Indomethacin co-treated with bisphenol F] results in decreased expression of CDC42SE1 mRNA (PMID 28628672)
- [INS protein co-treated with Dexamethasone co-treated with 1-Methyl-3-isobutylxanthine co-treated with Indomethacin co-treated with bisphenol A] results in decreased expression of CDCA2 mRNA (PMID 28628672)
- [INS protein co-treated with Dexamethasone co-treated with 1-Methyl-3-isobutylxanthine co-treated with Indomethacin co-treated with bisphenol F] results in decreased expression of CDCA2 mRNA (PMID 28628672)
- [INS protein co-treated with Dexamethasone co-treated with 1-Methyl-3-isobutylxanthine co-treated with Indomethacin co-treated with bisphenol F] results in increased expression of CDCA4 mRNA (PMID 28628672)
- [INS protein co-treated with Dexamethasone co-treated with 1-Methyl-3-isobutylxanthine co-treated with Indomethacin co-treated with bisphenol A] results in decreased expression of CDCA5 mRNA (PMID 28628672)
- [INS protein co-treated with Dexamethasone co-treated with 1-Methyl-3-isobutylxanthine co-treated with Indomethacin co-treated with bisphenol A] results in decreased expression of CDCA7 mRNA (PMID 28628672)
- [INS protein co-treated with Dexamethasone co-treated with 1-Methyl-3-isobutylxanthine co-treated with Indomethacin co-treated with bisphenol F] results in decreased expression of CDCA7 mRNA (PMID 28628672)
- [INS protein co-treated with Dexamethasone co-treated with 1-Methyl-3-isobutylxanthine co-treated with Indomethacin co-treated with bisphenol F] results in decreased expression of CDCA7L mRNA (PMID 28628672)
- [INS protein co-treated with Dexamethasone co-treated with 1-Methyl-3-isobutylxanthine co-treated with Indomethacin co-treated with bisphenol A] results in increased expression of CDIPT mRNA (PMID 28628672)
- [INS protein co-treated with Dexamethasone co-treated with 1-Methyl-3-isobutylxanthine co-treated with Indomethacin co-treated with bisphenol S] results in decreased expression of CDK14 mRNA (PMID 28628672)
- [INS protein co-treated with Dexamethasone co-treated with 1-Methyl-3-isobutylxanthine co-treated with Indomethacin co-treated with bisphenol F] results in increased expression of CDK4 mRNA (PMID 28628672)
- [INS protein co-treated with Dexamethasone co-treated with 1-Methyl-3-isobutylxanthine co-treated with Indomethacin co-treated with bisphenol S] results in increased expression of CDK4 mRNA (PMID 28628672)
- [INS protein co-treated with Dexamethasone co-treated with 1-Methyl-3-isobutylxanthine co-treated with Indomethacin co-treated with bisphenol F] results in decreased expression of CDK5RAP3 mRNA (PMID 28628672)
- [INS protein co-treated with Dexamethasone co-treated with 1-Methyl-3-isobutylxanthine co-treated with Indomethacin co-treated with bisphenol F] results in decreased expression of CDK6 mRNA (PMID 28628672)
- [INS protein co-treated with Dexamethasone co-treated with 1-Methyl-3-isobutylxanthine co-treated with Indomethacin co-treated with bisphenol A] results in decreased expression of CDK7 mRNA (PMID 28628672)
- [INS protein co-treated with Dexamethasone co-treated with 1-Methyl-3-isobutylxanthine co-treated with Indomethacin co-treated with bisphenol S] results in decreased expression of CDK9 mRNA (PMID 28628672)
- [INS protein co-treated with Dexamethasone co-treated with 1-Methyl-3-isobutylxanthine co-treated with Indomethacin co-treated with bisphenol S] results in increased expression of CDKL3 mRNA (PMID 28628672)
- [INS protein co-treated with Dexamethasone co-treated with 1-Methyl-3-isobutylxanthine co-treated with Indomethacin co-treated with bisphenol A] results in increased expression of CDKN1B mRNA (PMID 28628672)
- [INS protein co-treated with Dexamethasone co-treated with 1-Methyl-3-isobutylxanthine co-treated with Indomethacin co-treated with bisphenol F] results in increased expression of CDKN1B mRNA (PMID 28628672)
- [INS protein co-treated with Dexamethasone co-treated with 1-Methyl-3-isobutylxanthine co-treated with Indomethacin co-treated with bisphenol S] results in increased expression of CDKN1B mRNA (PMID 28628672)
- [INS protein co-treated with Dexamethasone co-treated with 1-Methyl-3-isobutylxanthine co-treated with Indomethacin co-treated with bisphenol A] results in increased expression of CDKN1C mRNA (PMID 28628672)
- [INS protein co-treated with Dexamethasone co-treated with 1-Methyl-3-isobutylxanthine co-treated with Indomethacin] results in increased expression of CDKN1C mRNA (PMID 28628672)
- [INS protein co-treated with Dexamethasone co-treated with 1-Methyl-3-isobutylxanthine co-treated with Indomethacin co-treated with bisphenol A] results in increased expression of CDKN2D mRNA (PMID 28628672)
- [INS protein co-treated with Dexamethasone co-treated with 1-Methyl-3-isobutylxanthine co-treated with Indomethacin] results in increased expression of CDO1 mRNA (PMID 28628672)
- [INS protein co-treated with Dexamethasone co-treated with 1-Methyl-3-isobutylxanthine co-treated with Indomethacin co-treated with bisphenol A] results in increased expression of CDON mRNA (PMID 28628672)
- [INS protein co-treated with Dexamethasone co-treated with 1-Methyl-3-isobutylxanthine co-treated with Indomethacin co-treated with bisphenol F] results in increased expression of CDON mRNA (PMID 28628672)
- [INS protein co-treated with Dexamethasone co-treated with 1-Methyl-3-isobutylxanthine co-treated with Indomethacin] results in increased expression of CDON mRNA (PMID 28628672)
- [INS protein co-treated with Dexamethasone co-treated with 1-Methyl-3-isobutylxanthine co-treated with Indomethacin co-treated with bisphenol F] results in decreased expression of CDR2 mRNA (PMID 28628672)
- [INS protein co-treated with Dexamethasone co-treated with 1-Methyl-3-isobutylxanthine co-treated with Indomethacin co-treated with bisphenol A] results in increased expression of CDS2 mRNA (PMID 28628672)
- [INS protein co-treated with Dexamethasone co-treated with 1-Methyl-3-isobutylxanthine co-treated with Indomethacin co-treated with bisphenol F] results in increased expression of CDS2 mRNA (PMID 28628672)
- [INS protein co-treated with Dexamethasone co-treated with 1-Methyl-3-isobutylxanthine co-treated with Indomethacin co-treated with bisphenol F] results in increased expression of CDV3 mRNA (PMID 28628672)
- [INS protein co-treated with Dexamethasone co-treated with 1-Methyl-3-isobutylxanthine co-treated with Indomethacin co-treated with bisphenol S] results in increased expression of CDV3 mRNA (PMID 28628672)
- [INS protein co-treated with Dexamethasone co-treated with 1-Methyl-3-isobutylxanthine co-treated with Indomethacin co-treated with bisphenol A] results in decreased expression of CEACAM20 mRNA (PMID 28628672)
- [Dexamethasone co-treated with 8-Bromo Cyclic Adenosine Monophosphate co-treated with 1-Methyl-3-isobutylxanthine] results in increased expression of CEACAM6 mRNA (PMID 16997883)
- [1-Methyl-3-isobutylxanthine co-treated with INS protein co-treated with Firemaster 550] results in increased expression of CEBPA mRNA (PMID 28437481)
- [1-Methyl-3-isobutylxanthine co-treated with INS protein co-treated with triphenyl phosphate analog] results in increased expression of CEBPA mRNA (PMID 28437481)
- [1-Methyl-3-isobutylxanthine co-treated with INS protein co-treated with triphenyl phosphate] results in increased expression of CEBPA mRNA (PMID 28437481)
- [1-Methyl-3-isobutylxanthine co-treated with Troglitazone co-treated with INS protein] results in increased expression of CEBPA mRNA (PMID 27003841)
- [Bismuth affects the susceptibility to [INS protein co-treated with Dexamethasone co-treated with Indomethacin co-treated with 1-Methyl-3-isobutylxanthine]] which results in decreased expression of CEBPA mRNA (PMID 34560244)
- [bisphenol F co-treated with Dexamethasone co-treated with 1-Methyl-3-isobutylxanthine co-treated with INS protein] results in increased expression of CEBPA mRNA (PMID 33865937)
- [bisphenol F co-treated with Dexamethasone co-treated with 1-Methyl-3-isobutylxanthine co-treated with INS protein] results in increased expression of CEBPA protein (PMID 33865937)
- [bisphenol S co-treated with Dexamethasone co-treated with 1-Methyl-3-isobutylxanthine co-treated with INS protein] results in decreased expression of CEBPA protein (PMID 33865937)
- [bisphenol S co-treated with Dexamethasone co-treated with 1-Methyl-3-isobutylxanthine co-treated with INS protein] results in increased expression of CEBPA mRNA (PMID 33865937)
- cordycepin inhibits the reaction [[Dexamethasone co-treated with Insulin co-treated with Indomethacin co-treated with 1-Methyl-3-isobutylxanthine] results in increased expression of CEBPA mRNA] (PMID 34575692)
- [Dexamethasone co-treated with 1-Methyl-3-isobutylxanthine co-treated with INS protein] results in increased expression of CEBPA mRNA (PMID 23152186)
- [Dexamethasone co-treated with Insulin co-treated with Indomethacin co-treated with 1-Methyl-3-isobutylxanthine] results in increased expression of CEBPA mRNA (PMID 34575692)
- [INS protein co-treated with Dexamethasone co-treated with 1-Methyl-3-isobutylxanthine co-treated with Indomethacin] results in increased expression of CEBPA mRNA (PMID 28628672)
- Orlistat promotes the reaction [[Rosiglitazone co-treated with TF protein co-treated with INS protein co-treated with Dexamethasone co-treated with 1-Methyl-3-isobutylxanthine co-treated with Hydrocortisone co-treated with Triiodothyronine] results in increased expression of CEBPA protein] (PMID 33476690)
- [Rosiglitazone co-treated with Dexamethasone co-treated with 1-Methyl-3-isobutylxanthine co-treated with INS protein] results in increased expression of CEBPA mRNA (PMID 33865937)
- [Rosiglitazone co-treated with Dexamethasone co-treated with 1-Methyl-3-isobutylxanthine co-treated with INS protein] results in increased expression of CEBPA protein (PMID 33865937)
- [Rosiglitazone co-treated with TF protein co-treated with INS protein co-treated with Dexamethasone co-treated with 1-Methyl-3-isobutylxanthine co-treated with Hydrocortisone co-treated with Triiodothyronine] results in increased expression of CEBPA mRNA (PMID 33476690)
- [Rosiglitazone co-treated with TF protein co-treated with INS protein co-treated with Dexamethasone co-treated with 1-Methyl-3-isobutylxanthine co-treated with Hydrocortisone co-treated with Triiodothyronine] results in increased expression of CEBPA protein (PMID 33476690)
- Rosmarinic Acid affects the reaction [[Rosiglitazone co-treated with TF protein co-treated with INS protein co-treated with Dexamethasone co-treated with 1-Methyl-3-isobutylxanthine co-treated with Hydrocortisone co-treated with Triiodothyronine] results in increased expression of CEBPA mRNA] (PMID 33476690)
- Rosmarinic Acid inhibits the reaction [[Rosiglitazone co-treated with TF protein co-treated with INS protein co-treated with Dexamethasone co-treated with 1-Methyl-3-isobutylxanthine co-treated with Hydrocortisone co-treated with Triiodothyronine] results in increased expression of CEBPA protein] (PMID 33476690)
- sodium arsenite inhibits the reaction [[Dexamethasone co-treated with 1-Methyl-3-isobutylxanthine co-treated with INS protein] results in increased expression of CEBPA mRNA] (PMID 23152186)
- [Vitamin D co-treated with bisphenol A co-treated with 1-Methyl-3-isobutylxanthine co-treated with Dexamethasone co-treated with INS protein] affects the expression of CEBPA mRNA (PMID 33836827)
- [INS protein co-treated with Dexamethasone co-treated with 1-Methyl-3-isobutylxanthine co-treated with Indomethacin co-treated with bisphenol F] results in increased expression of CEBPB mRNA (PMID 28628672)
- [Vitamin D co-treated with bisphenol A co-treated with 1-Methyl-3-isobutylxanthine co-treated with Dexamethasone co-treated with INS protein] results in increased expression of CEBPB mRNA (PMID 33836827)
- [INS protein co-treated with Dexamethasone co-treated with 1-Methyl-3-isobutylxanthine co-treated with Indomethacin co-treated with bisphenol A] results in increased expression of CELA2B mRNA (PMID 28628672)
- [INS protein co-treated with Dexamethasone co-treated with 1-Methyl-3-isobutylxanthine co-treated with Indomethacin co-treated with bisphenol F] results in increased expression of CELF1 mRNA (PMID 28628672)
- [INS protein co-treated with Dexamethasone co-treated with 1-Methyl-3-isobutylxanthine co-treated with Indomethacin co-treated with bisphenol A] results in decreased expression of CEMIP mRNA (PMID 28628672)
- [INS protein co-treated with Dexamethasone co-treated with 1-Methyl-3-isobutylxanthine co-treated with Indomethacin] results in decreased expression of CEMIP mRNA (PMID 28628672)
- [INS protein co-treated with Dexamethasone co-treated with 1-Methyl-3-isobutylxanthine co-treated with Indomethacin co-treated with bisphenol A] results in decreased expression of CEMIP2 mRNA (PMID 28628672)
- [INS protein co-treated with Dexamethasone co-treated with 1-Methyl-3-isobutylxanthine co-treated with Indomethacin co-treated with bisphenol A] results in decreased expression of CENATAC mRNA (PMID 28628672)
- [INS protein co-treated with Dexamethasone co-treated with 1-Methyl-3-isobutylxanthine co-treated with Indomethacin co-treated with bisphenol S] results in decreased expression of CENATAC mRNA (PMID 28628672)
- [INS protein co-treated with Dexamethasone co-treated with 1-Methyl-3-isobutylxanthine co-treated with Indomethacin co-treated with bisphenol S] results in increased expression of CENPA mRNA (PMID 28628672)
- [INS protein co-treated with Dexamethasone co-treated with 1-Methyl-3-isobutylxanthine co-treated with Indomethacin co-treated with bisphenol A] results in increased expression of CENPBD1P mRNA (PMID 28628672)
- [INS protein co-treated with Dexamethasone co-treated with 1-Methyl-3-isobutylxanthine co-treated with Indomethacin co-treated with bisphenol A] results in decreased expression of CENPF mRNA (PMID 28628672)
- [INS protein co-treated with Dexamethasone co-treated with 1-Methyl-3-isobutylxanthine co-treated with Indomethacin co-treated with bisphenol S] results in decreased expression of CENPF mRNA (PMID 28628672)
- [INS protein co-treated with Dexamethasone co-treated with 1-Methyl-3-isobutylxanthine co-treated with Indomethacin co-treated with bisphenol S] results in decreased expression of CENPO mRNA (PMID 28628672)
- [INS protein co-treated with Dexamethasone co-treated with 1-Methyl-3-isobutylxanthine co-treated with Indomethacin co-treated with bisphenol F] results in decreased expression of CENPT mRNA (PMID 28628672)
- [INS protein co-treated with Dexamethasone co-treated with 1-Methyl-3-isobutylxanthine co-treated with Indomethacin co-treated with bisphenol S] results in decreased expression of CENPT mRNA (PMID 28628672)
- [INS protein co-treated with Dexamethasone co-treated with 1-Methyl-3-isobutylxanthine co-treated with Indomethacin co-treated with bisphenol S] results in increased expression of CENPU mRNA (PMID 28628672)
- [INS protein co-treated with Dexamethasone co-treated with 1-Methyl-3-isobutylxanthine co-treated with Indomethacin co-treated with bisphenol S] results in increased expression of CENPW mRNA (PMID 28628672)
- [INS protein co-treated with Dexamethasone co-treated with 1-Methyl-3-isobutylxanthine co-treated with Indomethacin co-treated with bisphenol A] results in decreased expression of CENPX mRNA (PMID 28628672)
- [INS protein co-treated with Dexamethasone co-treated with 1-Methyl-3-isobutylxanthine co-treated with Indomethacin co-treated with bisphenol F] results in decreased expression of CENPX mRNA (PMID 28628672)
- [INS protein co-treated with Dexamethasone co-treated with 1-Methyl-3-isobutylxanthine co-treated with Indomethacin co-treated with bisphenol S] results in decreased expression of CENPX mRNA (PMID 28628672)
- [INS protein co-treated with Dexamethasone co-treated with 1-Methyl-3-isobutylxanthine co-treated with Indomethacin co-treated with bisphenol S] results in increased expression of CEP112 mRNA (PMID 28628672)
- [INS protein co-treated with Dexamethasone co-treated with 1-Methyl-3-isobutylxanthine co-treated with Indomethacin co-treated with bisphenol F] results in decreased expression of CEP131 mRNA (PMID 28628672)
- [INS protein co-treated with Dexamethasone co-treated with 1-Methyl-3-isobutylxanthine co-treated with Indomethacin co-treated with bisphenol F] results in decreased expression of CEP135 mRNA (PMID 28628672)
- [INS protein co-treated with Dexamethasone co-treated with 1-Methyl-3-isobutylxanthine co-treated with Indomethacin co-treated with bisphenol F] results in increased expression of CEP164 mRNA (PMID 28628672)
- [INS protein co-treated with Dexamethasone co-treated with 1-Methyl-3-isobutylxanthine co-treated with Indomethacin co-treated with bisphenol A] results in decreased expression of CEP170B mRNA (PMID 28628672)
- [INS protein co-treated with Dexamethasone co-treated with 1-Methyl-3-isobutylxanthine co-treated with Indomethacin co-treated with bisphenol F] results in decreased expression of CEP170B mRNA (PMID 28628672)
- [INS protein co-treated with Dexamethasone co-treated with 1-Methyl-3-isobutylxanthine co-treated with Indomethacin co-treated with bisphenol A] results in increased expression of CEP19 mRNA (PMID 28628672)
- [INS protein co-treated with Dexamethasone co-treated with 1-Methyl-3-isobutylxanthine co-treated with Indomethacin co-treated with bisphenol S] results in increased expression of CEP19 mRNA (PMID 28628672)
- [INS protein co-treated with Dexamethasone co-treated with 1-Methyl-3-isobutylxanthine co-treated with Indomethacin co-treated with bisphenol F] results in decreased expression of CEP250 mRNA (PMID 28628672)
- [INS protein co-treated with Dexamethasone co-treated with 1-Methyl-3-isobutylxanthine co-treated with Indomethacin co-treated with bisphenol S] results in decreased expression of CEP250 mRNA (PMID 28628672)
- [INS protein co-treated with Dexamethasone co-treated with 1-Methyl-3-isobutylxanthine co-treated with Indomethacin co-treated with bisphenol A] results in decreased expression of CEP290 mRNA (PMID 28628672)
- [INS protein co-treated with Dexamethasone co-treated with 1-Methyl-3-isobutylxanthine co-treated with Indomethacin co-treated with bisphenol S] results in decreased expression of CEP290 mRNA (PMID 28628672)
- [INS protein co-treated with Dexamethasone co-treated with 1-Methyl-3-isobutylxanthine co-treated with Indomethacin co-treated with bisphenol A] results in decreased expression of CEP41 mRNA (PMID 28628672)
- [INS protein co-treated with Dexamethasone co-treated with 1-Methyl-3-isobutylxanthine co-treated with Indomethacin co-treated with bisphenol A] results in increased expression of CEP63 mRNA (PMID 28628672)
- [INS protein co-treated with Dexamethasone co-treated with 1-Methyl-3-isobutylxanthine co-treated with Indomethacin co-treated with bisphenol F] results in increased expression of CETN2 mRNA (PMID 28628672)
- [INS protein co-treated with Dexamethasone co-treated with 1-Methyl-3-isobutylxanthine co-treated with Indomethacin co-treated with bisphenol S] results in increased expression of CETN2 mRNA (PMID 28628672)
- [INS protein co-treated with Dexamethasone co-treated with 1-Methyl-3-isobutylxanthine co-treated with Indomethacin co-treated with bisphenol S] results in increased expression of CETN3 mRNA (PMID 28628672)
- [INS protein co-treated with Dexamethasone co-treated with 1-Methyl-3-isobutylxanthine co-treated with Indomethacin co-treated with bisphenol A] results in increased expression of CFAP410 mRNA (PMID 28628672)
- [INS protein co-treated with Dexamethasone co-treated with 1-Methyl-3-isobutylxanthine co-treated with Indomethacin] results in decreased expression of CFB mRNA (PMID 28628672)
- [INS protein co-treated with Dexamethasone co-treated with 1-Methyl-3-isobutylxanthine co-treated with Indomethacin co-treated with bisphenol A] results in increased expression of CFD mRNA (PMID 28628672)
- [INS protein co-treated with Dexamethasone co-treated with 1-Methyl-3-isobutylxanthine co-treated with Indomethacin] results in increased expression of CFD mRNA (PMID 28628672)
- [INS protein co-treated with Dexamethasone co-treated with 1-Methyl-3-isobutylxanthine co-treated with Indomethacin co-treated with bisphenol F] results in increased expression of CFL1 mRNA (PMID 28628672)
- [INS protein co-treated with Dexamethasone co-treated with 1-Methyl-3-isobutylxanthine co-treated with Indomethacin co-treated with bisphenol F] results in decreased expression of CFL2 mRNA (PMID 28628672)
- [INS protein co-treated with Dexamethasone co-treated with 1-Methyl-3-isobutylxanthine co-treated with Indomethacin co-treated with bisphenol S] results in decreased expression of CFL2 mRNA (PMID 28628672)
- [INS protein co-treated with Dexamethasone co-treated with 1-Methyl-3-isobutylxanthine co-treated with Indomethacin co-treated with bisphenol S] results in decreased expression of CFLAR mRNA (PMID 28628672)
- [1-Methyl-3-isobutylxanthine co-treated with 8-((4-chlorophenyl)thio)cyclic-3',5'-AMP] results in increased activity of CFTR protein mutant form (PMID 15163550)
- [1-Methyl-3-isobutylxanthine co-treated with Colforsin] results in increased activity of CFTR protein (PMID 16027156)
- [1-Methyl-3-isobutylxanthine co-treated with Colforsin] results in increased activity of CFTR protein mutant form (PMID 15163550)
- 1-Methyl-3-isobutylxanthine promotes the reaction [CFTR protein affects the export of Chlorides] (PMID 12914781)
- [Colforsin co-treated with 1-Methyl-3-isobutylxanthine] results in increased activity of CFTR protein (PMID 15763242)
- [CGA protein co-treated with 1-Methyl-3-isobutylxanthine] results in increased abundance of Cyclic AMP (PMID 23071612)
- [INS protein co-treated with Dexamethasone co-treated with 1-Methyl-3-isobutylxanthine co-treated with Indomethacin co-treated with bisphenol A] results in decreased expression of CH25H mRNA (PMID 28628672)
- [INS protein co-treated with Dexamethasone co-treated with 1-Methyl-3-isobutylxanthine co-treated with Indomethacin co-treated with bisphenol S] results in decreased expression of CH25H mRNA (PMID 28628672)
- [INS protein co-treated with Dexamethasone co-treated with 1-Methyl-3-isobutylxanthine co-treated with Indomethacin] results in decreased expression of CH25H mRNA (PMID 28628672)
- [INS protein co-treated with Dexamethasone co-treated with 1-Methyl-3-isobutylxanthine co-treated with Indomethacin co-treated with bisphenol A] results in decreased expression of CHAF1B mRNA (PMID 28628672)
- [INS protein co-treated with Dexamethasone co-treated with 1-Methyl-3-isobutylxanthine co-treated with Indomethacin co-treated with bisphenol F] results in decreased expression of CHAF1B mRNA (PMID 28628672)
- [INS protein co-treated with Dexamethasone co-treated with 1-Methyl-3-isobutylxanthine co-treated with Indomethacin co-treated with bisphenol S] results in decreased expression of CHAF1B mRNA (PMID 28628672)
- [INS protein co-treated with Dexamethasone co-treated with 1-Methyl-3-isobutylxanthine co-treated with Indomethacin co-treated with bisphenol A] results in decreased expression of CHD1 mRNA (PMID 28628672)
- [INS protein co-treated with Dexamethasone co-treated with 1-Methyl-3-isobutylxanthine co-treated with Indomethacin co-treated with bisphenol F] results in decreased expression of CHD1 mRNA (PMID 28628672)
- [INS protein co-treated with Dexamethasone co-treated with 1-Methyl-3-isobutylxanthine co-treated with Indomethacin co-treated with bisphenol S] results in decreased expression of CHD1 mRNA (PMID 28628672)
- [INS protein co-treated with Dexamethasone co-treated with 1-Methyl-3-isobutylxanthine co-treated with Indomethacin co-treated with bisphenol F] results in decreased expression of CHD2 mRNA (PMID 28628672)
- [INS protein co-treated with Dexamethasone co-treated with 1-Methyl-3-isobutylxanthine co-treated with Indomethacin co-treated with bisphenol F] results in decreased expression of CHD4 mRNA (PMID 28628672)
- [INS protein co-treated with Dexamethasone co-treated with 1-Methyl-3-isobutylxanthine co-treated with Indomethacin co-treated with bisphenol S] results in decreased expression of CHD4 mRNA (PMID 28628672)
- [INS protein co-treated with Dexamethasone co-treated with 1-Methyl-3-isobutylxanthine co-treated with Indomethacin co-treated with bisphenol F] results in increased expression of CHD8 mRNA (PMID 28628672)
- [INS protein co-treated with Dexamethasone co-treated with 1-Methyl-3-isobutylxanthine co-treated with Indomethacin co-treated with bisphenol A] results in decreased expression of CHD9 mRNA (PMID 28628672)
- [INS protein co-treated with Dexamethasone co-treated with 1-Methyl-3-isobutylxanthine co-treated with Indomethacin co-treated with bisphenol S] results in decreased expression of CHD9 mRNA (PMID 28628672)
- [INS protein co-treated with Dexamethasone co-treated with 1-Methyl-3-isobutylxanthine co-treated with Indomethacin co-treated with bisphenol A] results in decreased expression of CHI3L1 mRNA (PMID 28628672)
- [INS protein co-treated with Dexamethasone co-treated with 1-Methyl-3-isobutylxanthine co-treated with Indomethacin] results in decreased expression of CHI3L1 mRNA (PMID 28628672)
- [INS protein co-treated with Dexamethasone co-treated with 1-Methyl-3-isobutylxanthine co-treated with Indomethacin co-treated with bisphenol A] results in decreased expression of CHI3L2 mRNA (PMID 28628672)
- [INS protein co-treated with Dexamethasone co-treated with 1-Methyl-3-isobutylxanthine co-treated with Indomethacin] results in increased expression of CHI3L2 mRNA (PMID 28628672)
- [INS protein co-treated with Dexamethasone co-treated with 1-Methyl-3-isobutylxanthine co-treated with Indomethacin co-treated with bisphenol F] results in increased expression of CHIC2 mRNA (PMID 28628672)
- [INS protein co-treated with Dexamethasone co-treated with 1-Methyl-3-isobutylxanthine co-treated with Indomethacin co-treated with bisphenol S] results in increased expression of CHIC2 mRNA (PMID 28628672)
- [INS protein co-treated with Dexamethasone co-treated with 1-Methyl-3-isobutylxanthine co-treated with Indomethacin co-treated with bisphenol A] results in increased expression of CHID1 mRNA (PMID 28628672)
- [INS protein co-treated with Dexamethasone co-treated with 1-Methyl-3-isobutylxanthine co-treated with Indomethacin co-treated with bisphenol F] results in increased expression of CHID1 mRNA (PMID 28628672)
- [INS protein co-treated with Dexamethasone co-treated with 1-Methyl-3-isobutylxanthine co-treated with Indomethacin co-treated with bisphenol F] results in decreased expression of CHKB mRNA (PMID 28628672)
- [INS protein co-treated with Dexamethasone co-treated with 1-Methyl-3-isobutylxanthine co-treated with Indomethacin co-treated with bisphenol F] results in increased expression of CHMP1A mRNA (PMID 28628672)
- [INS protein co-treated with Dexamethasone co-treated with 1-Methyl-3-isobutylxanthine co-treated with Indomethacin co-treated with bisphenol F] results in increased expression of CHMP4A mRNA (PMID 28628672)
- [INS protein co-treated with Dexamethasone co-treated with 1-Methyl-3-isobutylxanthine co-treated with Indomethacin co-treated with bisphenol S] results in increased expression of CHMP4A mRNA (PMID 28628672)
- [INS protein co-treated with Dexamethasone co-treated with 1-Methyl-3-isobutylxanthine co-treated with Indomethacin co-treated with bisphenol A] results in decreased expression of CHMP4B mRNA (PMID 28628672)
- [INS protein co-treated with Dexamethasone co-treated with 1-Methyl-3-isobutylxanthine co-treated with Indomethacin co-treated with bisphenol A] results in increased expression of CHRD mRNA (PMID 28628672)
- [INS protein co-treated with Dexamethasone co-treated with 1-Methyl-3-isobutylxanthine co-treated with Indomethacin co-treated with bisphenol A] results in increased expression of CHRDL1 mRNA (PMID 28628672)
- [INS protein co-treated with Dexamethasone co-treated with 1-Methyl-3-isobutylxanthine co-treated with Indomethacin co-treated with bisphenol F] results in increased expression of CHRDL1 mRNA (PMID 28628672)
- [INS protein co-treated with Dexamethasone co-treated with 1-Methyl-3-isobutylxanthine co-treated with Indomethacin] results in increased expression of CHRDL1 mRNA (PMID 28628672)
- [INS protein co-treated with Dexamethasone co-treated with 1-Methyl-3-isobutylxanthine co-treated with Indomethacin co-treated with bisphenol A] results in increased expression of CHST14 mRNA (PMID 28628672)
- [INS protein co-treated with Dexamethasone co-treated with 1-Methyl-3-isobutylxanthine co-treated with Indomethacin co-treated with bisphenol A] results in decreased expression of CHST2 mRNA (PMID 28628672)
- [INS protein co-treated with Dexamethasone co-treated with 1-Methyl-3-isobutylxanthine co-treated with Indomethacin] results in increased expression of CHST2 mRNA (PMID 28628672)
- [INS protein co-treated with Dexamethasone co-treated with 1-Methyl-3-isobutylxanthine co-treated with Indomethacin co-treated with bisphenol F] results in increased expression of CIAO3 mRNA (PMID 28628672)
- [acetyl methyl tetramethyl tetralin co-treated with Biotin co-treated with Pantothenic Acid co-treated with Dexamethasone co-treated with INS1 protein co-treated with 1-Methyl-3-isobutylxanthine co-treated with Thyroxine co-treated with TF protein] results in decreased expression of CIDEA mRNA (PMID 34323617)
- [INS protein co-treated with 1-Methyl-3-isobutylxanthine co-treated with Dexamethasone co-treated with Rosiglitazone co-treated with bisphenol AF] results in increased expression of CIDEA mRNA (PMID 31596606)
